MNXR121612: cellulase

Reaction: 2 a cellodextrin (MNXM46032) = cellulose (MNXM733743) + H2O (WATER)
Not balanced or not checked.
Compounds:
- a cellodextrin (MNXM46032; metacycM:Cellodextrins), C24H40O19*2, charge 0, SMILES [*][C@H]1[C@H](O)[C@@H](O)[C@H](O[C@H]2[C@H](O)[C@@H](O)[C@H](O[C@H]3[C@H](O)[C@@H](O)[C@H](O[C@H]4[C@H](O)[C@@H](O)[C@H]([*])O[C@@H]4CO)O[C@@H]3CO)O[C@@H]2CO)O[C@@H]1CO
- cellulose (MNXM733743; metacycM:CELLULOSE), C24H40O19*2, charge 0, SMILES [*][C@H]1[C@H](O)[C@@H](O)[C@H](O[C@H]2[C@H](O)[C@@H](O)[C@H](O[C@H]3[C@H](O)[C@@H](O)[C@H](O[C@H]4[C@H](O)[C@@H](O)[C@H]([*])O[C@@H]4CO)O[C@@H]3CO)O[C@@H]2CO)O[C@@H]1CO
- H2O (WATER; mnx:WATER), H2O, charge 0, SMILES [H]O[H]
EC numbers: 3.2.1.4 (cellulase)

The same reaction in each source database:
- MetaCyc RXN-2043: cellulose + H2O => 2 a cellodextrin
